pimecrolimus
Mus musculus, Comparative Toxicogenomics Database, MeSH C117268

Pimecrolimus results in increased secretion of protein:
- Csf2, Il1a, Tnf (PMID 15086553)

Effects on cell and tissue processes:
- pimecrolimus results in increased apoptotic process, in Mast Cells (PMID 20559008)
- pimecrolimus results in decreased histamine secretion mediated by immunoglobulin, in Mast Cells (PMID 20559008)
